Plazomicin
KEGG drug group DG01833

[Class]
* Antibacterial
* DG01447  Aminoglycoside antibiotic

[Members]
* D10151  Plazomicin (USAN)
* D10655  Plazomicin sulfate (USAN)  <US>

[Comment]
* ATC code: J01GB14
